Pathway: lipid IV(A) biosynthesis
Organism: Shewanella baltica (strain OS223)

Class: Glycolipid biosynthesis

Sub-pathway: lipid IV(A) from (3R)-3-hydroxytetradecanoyl-[acyl-carrier-protein] and UDP-N-acetyl-alpha-D-glucosamine
Step 2 of 6: UDP-3-O-acyl-N-acetylglucosamine deacetylase, gene lpxC (Sbal223_0432), UniProt B8E6A3, EC 3.5.1.108
  a UDP-3-O-[(3R)-3-hydroxyacyl]-N-acetyl-alpha-D-glucosamine + H2O = a UDP-3-O-[(3R)-3-hydroxyacyl]-alpha-D-glucosamine + acetate [RHEA:67816]
  Cofactors: Zn(2+)
  Function: Catalyzes the hydrolysis of UDP-3-O-myristoyl-N-acetylglucosamine to form UDP-3-O-myristoylglucosamine and acetate, the committed step in lipid A biosynthesis.
  Evidence for the pathway: by sequence model
Step 4 of 6: UDP-2,3-diacylglucosamine hydrolase, gene lpxH (Sbal223_2755), UniProt B8E5F4, EC 3.6.1.54
  UDP-2-N,3-O-bis[(3R)-3-hydroxytetradecanoyl]-alpha-D-glucosamine + H2O = 2-N,3-O-bis[(3R)-3-hydroxytetradecanoyl]-alpha-D-glucosaminyl 1-phosphate + UMP + 2 H(+) [RHEA:25213]
  Cofactors: Mn(2+)
  Location: Cell inner membrane; Peripheral membrane protein; Cytoplasmic side
  Function: Hydrolyzes the pyrophosphate bond of UDP-2,3-diacylglucosamine to yield 2,3-diacylglucosamine 1-phosphate (lipid X) and UMP by catalyzing the attack of water at the alpha-P atom. Involved in the biosynthesis of lipid A, a phosphorylated glycolipid that anchors the lipopolysaccharide to the outer membrane of the cell.
  Evidence for the pathway: by sequence model
